Six4 (MGI:MGI:106034)
GO-CAM causal activity model. Organism: Mus musculus.

Annotated activities:
- Six4 has DNA binding [PMID 14966291]
- Six4 has DNA-binding transcription factor activity [PMID 15955062]
- Six4 acts causally upstream of or within embryonic cranial skeleton morphogenesis [PMID 20515681]
- Six4 acts causally upstream of or within anatomical structure development (results in development of 2nd branchial arch) [PMID 16530750]
- Six4 acts causally upstream of or within inner ear morphogenesis [PMID 15788460]
- Six4 acts causally upstream of or within embryonic skeletal system morphogenesis [PMID 15788460]
- Six4 acts causally upstream of or within myoblast migration (occurs in forelimb; results in movement of myoblast) [PMID 15788460]
- Six4 acts causally upstream of or within regulation of protein localization [PMID 21884692]
- Six4 acts causally upstream of or within myoblast migration (occurs in trunk somite; results in movement of myoblast) [PMID 15788460]
- Six4 acts causally upstream of or within positive regulation of transcription by RNA polymerase II (input Slc12a2) [PMID 15955062]
- Six4 acts causally upstream of or within regulation of synaptic assembly at neuromuscular junction [PMID 21884692]
- Six4 acts causally upstream of or within positive regulation of DNA-templated transcription [PMID 14966291]
- Six4 acts causally upstream of or within regulation of gene expression [PMID 21884692]
- Six4 acts causally upstream of or within skeletal muscle tissue development (results in development of forelimb) [PMID 15788460]
- Six4 acts causally upstream of or within thymus development (results in development of thymus primordium) [PMID 16530750]
- Six4 has sequence-specific DNA binding; input Aldoa [PMID 9826681]
- Six4 has sequence-specific DNA binding; input Myog [PMID 9826681]
- Six4 has sequence-specific DNA binding; input Atp1a1 [PMID 8814301]
Other statements:
- Six4 (located in nucleus) [PMID 8814301]